A KEGG ortholog group

Pathways
* Endocytosis (map04144)

Functional classification
* KEGG Orthology (KO) > Brite Hierarchies > Protein families: genetic information processing > Membrane trafficking
* Membrane trafficking > Endocytosis > Arf GTPases and associated proteins > Arf associated proteins
* Membrane trafficking > Endosome - Golgi transport > Arf GTPases and associated proteins > Arf GTPase associated proteins

Name of this ortholog: stromal membrane-associated protein
KEGG ortholog K12486
Symbol: SMAP

Genes in model organisms
* Homo sapiens (human): SMAP1, SMAP2
* Mus musculus (house mouse): Smap2, Smap1
* Drosophila melanogaster (fruit fly): CG8243
* Caenorhabditis elegans (nematode): smap-1
* Saccharomyces cerevisiae (budding yeast): GTS1, AGE2
* Arabidopsis thaliana (thale cress): AT3G07940, AGD15, AGD13, ZAC, AGD5
* Rattus norvegicus (rat): Smap2, Smap1
* Danio rerio (zebrafish): smap2, smap1
* Schizosaccharomyces pombe (fission yeast): SPOM_SPAC824.09C
* Oryza sativa japonica (Japanese rice): 4325738, 4328629, 4330565, 4338640, 4343612, 9271389

References
* Tanabe K et al. Involvement of a novel ADP-ribosylation factor GTPase-activating protein, SMAP, in membrane trafficking: implications in cancer cell biology. Cancer Sci 97:801-6 (2006) doi:10.1111/j.1349-7006.2006.00251.x
* Natsume W et al. SMAP2, a novel ARF GTPase-activating protein, interacts with clathrin and clathrin assembly protein and functions on the AP-1-positive early endosome/trans-Golgi network. Mol Biol Cell 17:2592-603 (2006) doi:10.1091/mbc.E05-10-0909
